Compound: (2,1-beta-D-Fructosyl)n
KEGG compound C03323
Also called: (2,1-beta-D-Fructosyl)n+1; Inulin; (1,2-beta-D-Fructosyl)n; (1,2-beta-D-Fructosyl)m; (1,2-beta-D-Fructosyl)n+1; (1,2-beta-D-Fructosyl)m-1

## Properties
Formula: (C12H20O10)n

## Reactions
(2,1-beta-D-Fructosyl)n(m) + (2,1-beta-D-Fructosyl)n(n) <=> (2,1-beta-D-Fructosyl)n(m-1) + (2,1-beta-D-Fructosyl)n(n+1) (R04193, EC 2.4.1.100)
Sucrose + (2,1-beta-D-Fructosyl)n <=> D-Glucose + (2,1-beta-D-Fructosyl)n (R04194, EC 2.4.1.9)

## Pathways
Starch and sucrose metabolism (map00500)

## Comment
Same as: D00171 G10497

## Cross-references
CAS: 9005-80-5
PubChem: 6172
ChEBI: 15443
J-GLOBAL: J44.405G
